# RAB5-EEA1 complex

Organism: Homo sapiens
Source: CORUM
Purification: fluorescent resonance energy transfer
Reference: PMID 15782196

Subunits (2):
- EEA1 (early endosome antigen 1): Early endosome antigen 1
- RAB5A (RAB5A, member RAS oncogene family): Ras-related protein Rab-5A

Functions: endosome; endocytosis
